# Loxoribine (USAN/INN)
KEGG drug D04787

[Properties]
* Formula: C13H17N5O6
* Exact mass: 339.1179
* Mol weight: 339.30

[Efficacy]
* Antiviral, Immunostimulant, Vaccine adjuvant

[Targets]
* TLR7

[Pathways of the targets]
* Neutrophil extracellular trap formation (hsa04613)
* Toll-like receptor signaling pathway (hsa04620)

[Classification]
* Target-based classification of drugs > Signaling molecules and receptors > Pattern recognition receptors > Toll-like receptors > TLR7

[Cross-references]
* CAS: 121288-39-9
* PubChem: 47206597
* PDB-CCD: SDL[PDBj]
* LigandBox: D04787
* J-GLOBAL: J519.305B
